STK11 (serine/threonine kinase 11)
Signalling relations curated in SPIKE. Organism: Homo sapiens.

Upstream: AMP activates (+) the regulation of AMPK by STK11 by physical interaction, acting on STK11 [Hardie 1999, PMID 10207618]
Upstream: ATM activates (+) STK11 by phosphorylation [Sapkota 2002, PMID 12234250] [Alexander 2010, PMID 20160076]
Downstream: STK11 activates (+) AMPK by phosphorylation, acting on PRKAG1 [Hardie, DG 2004, PMID 15509864] [Findlay 2005, PMID 15661536]
Interacts with: TP53 (IP) [PMID 16713569]; STRADA (Y2H) [PMID 12805220, 15733851]; PARD3 (IP) [PMID 14676191]; MARK4 (Y2H) [PMID 14676191, 17145710]; MOB4 (IP) [PMID 16169070]; STRADB (Y2H) [PMID 14676191, 17145710]; STK11IP (IP) [PMID 16189514]; SNRK [PMID 15733851]; CAB39 (Y2H) [PMID 14676191, 15733851, 17145710]; TNIP2 [PMID 12595760]